Candidate Homo sapiens genes, from OCR of the figure and alias matching: NRGN, DTNBP1, CD47, CACNA2D3, FTO, SLC29A1, SLC18A2, ADAM10, CHAT, ACHE, GCH1, FYN, CSPG5, SHANK3, CSTB, ATP1B2, DBI, SLC6A3, DNAJC3, CERS6, GJA1, CPLX2, NRXN2, KIF13A, KCNJ3, GRM7, ABAT, GPM6B, GPR37L1, GRIA2, MAOB, MAOA, L1CAM, GAD2, HDAC3, MARCKS, MAN2B1, GABRD, PPP3CB, PRKCG, MAPK8IP1, RGS14, CLCN6, MLYCD, PPP3R1, NEFL, ATP1A2, NRXN1, SCP2, FABP7, PTPRE, P2RY12, SLC32A1, WASF1, ADAM22, SLC17A6, VDAC1, SDC3, PDE10A, THY1, SMARCD3, SLC6A9, PLP1, SLC18A3, RAD23B, ABCA1, SNAP25, SLC10A4, SLC25A25, RPS6KA3, TRPM3, SLC7A11, SLC1A2, VDAC3

Caption: Comparison bioinformatic analysis of the top physiological development-functions associated with the dorsal hippocampus and nucleus accumbens of ENT1−/− mice. (A) Comparison analysis of the top physiological-developmental functions associated with focus proteins in the dHip and NAc of ENT1−/− mice. Left red bars, dHip; Right blue bars, NAc. (B) Representative physiological-developmental functions (center of connectome) indicate how differentially expressed proteins associate with Behavior. Red and green intensities indicate upregulated and downregulated protein expression, respectively. Gray indicates protein was detected but did not meet focus protein criteria. White functions are imputed by Ingenuity Pathway Analysis. Solid line and dashed line indicate a direct or indirect interaction, respectively. Functions or proteins below “overlap” indicate proteins or functions that were associated in both the dHip and NAc. dHip, dorsal hippocampus; NAc, nucleus accumbens.
Paper: Label-Free Neuroproteomics of the Hippocampal-Accumbal Circuit Reveals Deficits in Neurotransmitter and Neuropeptide Signaling in Mice Lacking Ethanol-Sensitive Adenosine Transporter. Alfredo Oliveros, et al. J Proteome Res. 2017 Apr 7;16(4):1445-1459. PMC5384880, F8
Pathway figure: Physiological development-functions associated with the dorsal hippocampus and nucleus accumbens of ENT1−/− mice
